Organism: Arabidopsis thaliana

Receptors in cell-cell communication lists:
- BAM1 (Leucine-rich repeat receptor-like serine/threonine-protein kinase BAM1): listed by PlantPhoneDB; from STRING; from literature
- BAM2 (Leucine-rich repeat receptor-like serine/threonine-protein kinase BAM2): listed by PlantPhoneDB; from literature
- CLV1 (Receptor protein kinase CLAVATA1): listed by PlantPhoneDB; from STRING
- CLV2 (Receptor-like protein CLAVATA2): listed by PlantPhoneDB; from STRING
- CRN (Inactive leucine-rich repeat receptor-like protein kinase CORYNE): listed by PlantPhoneDB; from STRING

Ligand: CLE19
Protein name: CLAVATA3/ESR (CLE)-related protein 19